Skeletal
Organism: Homo sapiens
Source: UniProt tissue, tissue

Members (30):
- ADAM12, ANKRD2, CCL14, COL22A1, DNASE1L1, DTNA, HACD1, HOPX, ITGB1BP2, LAMTOR5, MARCHF5, MECR, MEF2A, MEF2B, NEBL, NELFCD, NEURL2, POU5F2, RHEB, SGCD, SGCG, SLC19A2, SLC2A4, SMN1, SRPK3, STBD1, STK3, SYNE1, TSG101, ZNF146